Organism: Listeria monocytogenes serovar 1/2a (strain ATCC BAA-679 / EGD-e)

Member: Fructose-1,6-bisphosphatase class 3, gene fbp (lmo0830), UniProt Q8Y8R5, EC 3.1.3.11
  beta-D-fructose 1,6-bisphosphate + H2O = beta-D-fructose 6-phosphate + phosphate [RHEA:11064]
  Cofactors: Mn(2+)
  Evidence for the pathway: by sequence model
Member: Glucose-6-phosphate isomerase, gene pgi (lmo2367), UniProt Q8Y4R7, EC 5.3.1.9
  alpha-D-glucose 6-phosphate = beta-D-fructose 6-phosphate [RHEA:11816]
  Location: Cytoplasm
  Evidence for the pathway: by sequence model
Member: Triosephosphate isomerase 1, gene tpiA1 (lmo2457), UniProt Q8Y4I3, EC 5.3.1.1
  D-glyceraldehyde 3-phosphate = dihydroxyacetone phosphate [RHEA:18585]
  Location: Cytoplasm
  Evidence for the pathway: by sequence model
Member: Probable triosephosphate isomerase 2, gene tpiA2 (lmo0346), UniProt Q8YA20, EC 5.3.1.1
  D-glyceraldehyde 3-phosphate = dihydroxyacetone phosphate [RHEA:18585]
  Location: Cytoplasm
  Evidence for the pathway: by similarity

Pathway: gluconeogenesis (carbohydrate biosynthesis) in Listeria monocytogenes serovar 1/2a (strain ATCC BAA-679 / EGD-e).
